ZNF467 (Homo sapiens): relations recorded in Comparative Toxicogenomics Database
This database curates links between chemicals and genes. Its gene-to-gene pairs are inferred by rule, often only because both genes are linked to the same chemical, so the cited papers may not show a direct effect.

ZNF467 has its expression controlled by NOG [PMID 27188386]; PPARA [PMID 19710929]; TGFB1 [PMID 30165855].
ZNF467 is affected by 17beta-estradiol [PMID 30165855, 31614463]; 5-aza-2'-deoxycytidine [PMID 23300844]; Arsenic [PMID 32525701]; Enterolactone [PMID 19167446]; Resveratrol [PMID 19167446]; S-(1,2-dichlorovinyl)-L-cysteine [PMID 35811015]; afimoxifene [PMID 21233418]; atrazine [PMID 22378314]; benzo[a]pyrene [PMID 27901495]; cadmium atom [PMID 24376830]; cisplatin [PMID 23300844, 27392435]; clothianidin [PMID 31626844]; coumestrol [PMID 19167446]; crocidolite asbestos [PMID 29523930]; cyclosporin A [PMID 20106945]; cytarabine [PMID 21198554]; dorsomorphin [PMID 27188386]; entinostat [PMID 26272509, 27188386]; estrogen [PMID 21233418]; geraniol [PMID 27683099]; lipopolysaccharide [PMID 35811015]; methylmercury chloride [PMID 28001369]; niclosamide [PMID 36318118]; paracetamol [PMID 29067470]; pirinixic acid [PMID 19710929].
ZNF467 is affected by protein kinase inhibitor [PMID 28003376]; thapsigargin [PMID 22378314]; tunicamycin [PMID 22378314]; valproic acid [PMID 19101580, 23179753, 25979313, 26272509, 27188386, 28001369 and 1 more]; vorinostat [PMID 27188386]; zoledronic acid [PMID 20977926].